Curated chemical-gene interactions, Comparative Toxicogenomics Database (part 1 of 28)
Organism: Homo sapiens

The compound results in increased expression of mRNA:
- ACTG2, ADAM15, ADCY7, ALDH4A1, AMDHD2, ANP32CP, ANXA2P1, ANXA3, ARHGAP17, ARHGDIA, ASGR1, ASPHD2, ATAT1, ATP2A3, ATP6V0B, B4GALNT4, B4GALT7, BAG1, BEX4, BIN1, BOK, BPHL, BST2, C11orf96, C1QL3, C20orf144, CAPN15, CASKIN1, CASP6, CBFA2T3, CCDC97, CCNE1, CCNE2, CD209, CD302, CERCAM, CERS4, CFAP184, CGAS, CHPF2, CHST8, CKB, CLEC11A, CLSPN, COQ8A, CPNE3, CRABP1, CREG1, CRYL1, CST3, D2HGDH, DAB2, DAG1, DECR1, DEXI, DIS3, DOT1L, DSTN, DTL, EEF1A2, EID2, EIF1B, EIF4B, EPB41L1, EPHB2, ERCC4, ERF, EXOC3, EXOSC4, EZR, FADS3, FAHD1, FAM89B, FBRS, FBXO43, FECH, FEM1B, FGF4, FKBP9, FLNB, FN3K, FOSL2, FOXF2, FOXL2, FRMD8, FSTL3, GAA, GABARAP, GABRD, GLMP, GLUL, GM2A, GNPTG, GP1BB, GPC1, GPR107, GRTP1, GSC2, GSTM3, GTF3C6, GXYLT1, H1-9P, H2BC12, HELT, HES3, HES4, HES6, HES7, HEXB, HGH1, HIPK2, HLA-B, HLA-F, HNRNPA0, HNRNPA1L2, HOXA7, HOXC9, HSDL2, HSP90AB2P, IFI30, IFITM3, IFNA13, IGF1R, IMP3, IMPACT, INTS5, IPO8, IRX2, JDP2, AJUBA, KANK2, KBTBD13, KCNK4, KCNK5, KIF1C, KISS1R, KRT10-AS1, KRT17, KRT19, KRT80, KRTAP5-2, LCN1, LHPP, LRR1, LRRC8C, LZTR1, LZTS2, MAFA, MAP4, MAPK6 (PMID 24376830)
- MARS2, MCF2L, MESP1, MEX3D, MGAT3, MGLL, MINK1, MIR375, MIR492, MMP17, MORF4, MRPS14, MS4A12, MSI1, MT1HL1, MTSS2, MYH14, MYL12A, MZT2A, NAA20, NALF2, NEDD8, NELFA, NFIL3, NKX2-4, NME4, NPDC1, NPRL3, NSRP1, NT5M, NTN1, NUDT16L1, OGFOD1, ORMDL2, OSTF1, OVOS2P, P2RX4, PALMD, PAQR4, PAX2, PCNP, PCSK1N, PCYOX1L, PDCD2L, PDLIM1, PGAP6, PGLS, PGRMC2, PIGC, PIGH, PIGQ, PKMYT1, PLD6, PLS3, PPCS, PPIL4, PPP1R13L, PPP1R14C, PRKCZ, PRR7, PRSS8, PTP4A3, QDPR, RAB25, RAB32, RAB40B, RABGGTA, RAMP1, RASA3, RASGRP1, RBMXL2, REEP1, RFFL, RHEB, RING1, RMDN1, RNF135, RNF187, RNF208, RNF4, RNF8, RNMT, RPL13, RPL13AP20, RPL13AP6, RPL18A, RPL22, RPL23AP82, RPL28, RPL7A, RPS18P9, RPS2P32, RPUSD1, RRAGA, RREB1, RUFY1, S1PR2, SAC3D1, SAMD1, SBK2, SCARNA9, SELENOW, SGMS1, SGPP1, SGSH, SH2B2, SLC15A4, SLC25A15, SLC25A24, SLC25A4, SLC26A2, SLC29A2, SLC3A2, SLC45A1, SLC66A1, SLC9A8, SLFN12L, SMCR8, SNAI3, SNHG29, SOX18, SPATA20, SPON2, SPTBN2, SRD5A1, SRR, SSBP4, ST6GALNAC2, STAC2, STX2, SURF6, SYT7, SYTL5, TAX1BP3, TCEAL6, TCF24, TELO2, THEM6, TIGD5, TIMM23, TIMP3, TMEM132A, TMEM229B, TMEM79, TMSB4X, TOP6BL, TPM1, TPM4, TRADD, TSPAN33 (PMID 24376830)
- TSPYL4, TSSK6, TTC19, TUBB2A, TUBB3, UCN, UCP2, ULBP2, UNC93B1, UPK2, USP25, VGF, VPS37B, WDSUB1, WWP1, YBX1P2, YTHDF3, ZFP36L2, ZFTRAF1, ZMIZ1, ZNF282, ZNF286A, ZNF286B, ZNF296, ZNF467, ZNF552, ZNF554, ZNF709, ZNF747, ZNF816, ZNF90, ZNHIT2, ZP1, ZSCAN26, ZXDA (PMID 24376830)
- ABL2, ADGRE2, AHSA2P, AKR1B10, AKR1C2, AKR1C3, AKR1D1, ALDH1L2, ANGPTL4, ANXA1, ASCL2, AVPI1, BABAM2, BAG3, BCHE, CA12, CALCA, CCNA1, CD274, CDA, CHRDL1, CLCA2, CLEC7A, CLK1, CNTN4, COL12A1, CREM, CRYAB, CST6, CXCL5, CYP2E1, CYP4F11, CYP4F3, DDIT3, DEDD2, DLC1, DLL1, DNAJA1, DNAJA4, DNAJB4, DNAJB6, DNAJB9, DUSP1, DUSP10, E2F7, EDN1, EIF2B5, ENPP2, ERBIN, ERN1, ERRFI1, FCRLA, FKBP4, FOSL1, FTH1, FUS, FUT3, GAL, GCLC, GCLM, GPR37, HES5, HILPDA, HSPA1L, HSPA4L, HSPA6, HSPB8, HSPD1, HSPE1, HSPH1, IFRD1, IGFBP4, IL15, IL7R, INHBA, IRAK2, JMJD6, KLF6, KLK7, KLK8, LAMB3, LY9, LY96, MAFF, MAGI1, MALL, MAP1B, MTHFD2L, MXD1, MYLIP, NRG1, OAS1, OLAH, OSGIN1, PAG1, PLAUR, PMAIP1, PNPLA3, PPIF, PPP1R15A, PRLR, RGS2, RHOV, RNASE6, RND3, RYBP, RYR1, S100A8, S100A9, SCEL, SEMA3A, SERPINH1, SGCD, SIK1, SLC17A1, SLC17A3, SLC30A2, SOCS2, SPHK1, SQSTM1, SRD5A2, SRXN1, SULT2B1, SUSD5, TCN1, TGFBR1, TNFSF15, TTC9, UPK1B (PMID 21120746)
- ADAMTSL4, ADIPOR1, ADRA2B, AKIRIN2, ANXA2P2, ARF1, BAG2, C1orf216, CAB39L, CCNT2, CCNYL1, CENPBD2P, COX6B2, DOK7, EXOC2, FBXO30, FGFR1, FLG, G0S2, GABRB3, GALNT7, GNPDA2, GNS, GSTO1, HBB, IDS, KLK3, KPNA4, LASP1, MAOB, MAP4K5, MAPK11, MSANTD4, NABP1, NET1, NMNAT2, PCF11, PELI1, PELO, PPID, RRAD, SELENOI, SFTA2, SLC16A1, SLC20A2, SNX25, SPAG9, SRPK1, SYT11, TINF2, TM4SF1, TMC5, TNFAIP8, TNIK, TPD52L1, UBA6, UBB, UBE2D3, YIPF6, YRDC, YWHAZ, ZNF114, ZNF568 (PMID 23369406)
- ADORA1, AHR, AKAP1, AURKB, BCAR1, BCL2L2, BMP4, BMP7, CCND1, CITED2, CTSO, EBAG9, EFNA1, EGR3, FOXA1, FST, G6PD, GREB1, IRS1, JUNB, L1CAM, LTBP1, MED1, NAB2, NCOA1, NCOA2, NCOA3, NCOR2, NR2F6, NR3C1, NR5A2, NRIP1, NRP1, PDZK1, PGR, PHB2, PTCH1, RALA, RARA, S100A5, SAFB, SNAI1, TCIM, THBS1, TNFRSF11B, VEGFA (PMID 31646340)
- BIRC3, CAPN2, CCR7, CDC42EP2, CLCF1, CXCR4, DUSP4, DUSP6, DUSP9, GSTP1, IL11, IL1RAP, IL23A, INHBB, ITGA2, ITGA3, ITGA6, LIF, MAP3K14, MAP3K6, MET, MMP1, MT1JP, MT1L, NR4A1, OSMR, PAK1, PXN, RAC2, RELB, RELT, SLC2A1, TGFBR2, TNFRSF12A, TNFRSF21, TNFRSF25, VASP, VTN, WNT6 (PMID 22562489)
- BID, CLU, CYCS, FAS, FASLG, FOXJ1, HSPA7, IER5, IL18, KLKP1, LINC02533, MCL1, MLC1, MMP10, MMP2, NLRP10, NLRP12, NLRP2, NLRP2B, NLRP3, NLRP9, ROS1, SOD1, TIMP1, TLR1, TLR10, TNFRSF1B, XRCC6P1 (PMID 33559965)
- AREG, BCL2, CALB2, CALR, CHGA, CNN1, CTF1, EGR2, FGF6, FOSB, GEM, GIPR, HK2, JUND, MAF, NOS2, NPY, NR4A2, PENK, PLAT, S100A6, SCG2, SGK1, SSTR2, TACR1, TH (PMID 21694771)
- ADM, ADORA2B, AKR1C1, ANKRD1, ATF3, CLIP4, DKK1, ELL2, GADD45A, HSPA1B, KYNU, MAP2, NQO1, RASGEF1B, RGS20, RGS4, SAT1, SERPINB8, SERPINE1, SLC7A11, SPINK1, STC2, TRIM16, UPP1, ZFAND2A (PMID 21172416)
- CACNA1C, DNAJB11, DNAJB2, DNAJC3, DUSP13B, DUSP2, STYXL2, DUSP3, GADD45B, GADD45G, HSP90B1, SPMIP1, TNFSF9, ZNF165, ZSCAN12P1 (PMID 29993192)
- ABCG2, ANXA2, ETS2, GTPBP6, IFITM2, ITGB3BP, MCM2, PTTG1, SERPINE2, SPP1, SRSF2, TNFAIP3, TXNRD1, TYMS (PMID 17547211)
- AMOTL2, CNN3, DUSP5, FHL2, HSP90AB1, HSPA8, LMCD1, SESN2, SNAP23, TCEAL9, TRIB3 (PMID 24284285)
- ADRA1D, C5AR2, EYA2, IGF2, KPNA7, PDE10A, PLPP4, SATB1, VSTM2L, WSCD1 (PMID 31082426)
- APBA2, ERC2, FGGY, IMMP2L, KCNMA1, LDLRAD4, MAPK10, MATCAP2, SORBS2 (PMID 34773240)
- BGLAP, BMP2, FGF1, IBSP, ITGA5, ITGB1, MMP13 (PMID 20570719)
- IL1A, NFATC2, PPP2R1B, PPP3CA, PPP3R1, PPP4R2, TLR4 (PMID 31463135)
- CCL26, CXCL2, CXCL3, CXCL8, IL33R, IL6 (PMID 20105457)
- ACTA2, CD34, DES, LYVE1, STAB1 (PMID 33866181)
- CACNA1D, CACNG2, SLC11A2, SLC39A14, SLC39A8 (PMID 27259497)
- G6PC1, PDK4, PCK1, SLC2A2 (PMID 39507056)
- KIF2C, PAK3, PBK, TPX2 (PMID 19031421)
- MT1E, MT1F, MT1G, MT1H (PMID 15952643)
- CAT, GSR, IL1B (PMID 28595784)
- CPA4, FSIP1, PPARD (PMID 35955783)
- DNAJB1, HSP90AA1, HSPA5 (PMID 16020198)
- H3C15, P2RY6, VPS8 (PMID 33194959)
- HES1, HEY1, HEY2 (PMID 39799565)
- MIR146B, MIR452, MIR6769B (PMID 34953275)
- MT1M, RNF19B, ZNF207 (PMID 16439709)
- MT1X, MTF1, SLC30A1 (PMID 14568174)
- BBC3, UBE2D1 (PMID 26912277)
- CASP8, TNF (PMID 27687512)
- CD44, S100P (PMID 22626610)
- CDKN1A, MIR372 (PMID 25101185)
- CYP1A1, MT2A (PMID 11032763)
- DDR1, ESM1 (PMID 36321828)
- FLT1, HIF1A (PMID 29408318)
- FOS, JUN (PMID 10711420)
- MLKL, RIPK3 (PMID 37357614)
- MT3, MYC (PMID 11738272)
- BAX (PMID 15016657)
- BNIP3 (PMID 24824807)
- CHPT1 (PMID 14985460)
- CTSD (PMID 8207012)
- CXCL12 (PMID 24015267)
- DGAT1 (PMID 39778647)
- ENO2 (PMID 22613180)
- GAST (PMID 24363439)
- GRHL1 (PMID 30125854)
- HMGA2 (PMID 27071802)
- HMOX1 (PMID 10349844)
- HSD11B2 (PMID 20624455)
- HSPA1A (PMID 17244614)
- HYAL1 (PMID 25922126)
- KRAS (PMID 20049202)
- KRT6A (PMID 18414623)
- MIR1537 (PMID 26252056)
- MIR222 (PMID 36094808)
- MIR363 (PMID 33857584)
- MMP9 (PMID 26514923)
- MT1A (PMID 12716893)
- MT1B (PMID 21297354)
- PDGFA (PMID 17125913)
- PTGS2 (PMID 18791180)
- SATB2 (PMID 27186882)
- SLC46A1 (PMID 17156779)
- SLCO4A1 (PMID 23362231)
- TGIF1 (PMID 31437537)
- UGT1A1 (PMID 31704714)
- VMP1 (PMID 30985881)
- XAF1 (PMID 28507149)

The compound results in decreased expression of mRNA:
- AAA1, ABCA6, ABCA9, ABCC11, ADAM5, ADGRE1, ADGRE3, ADGRG2, ADGRG7, ADORA3, AGAP4, AGAP5, AGAP7P, AMELX, AMPD1, AMY1A, AMY2A, ANGPT2, ANKRD20A3P, ANKRD20A8P, ANKRD30BP2, ANP32E, ANTXR2, APOL5, AQP7P1, ARGFX, ARHGAP19, ARHGAP23, ARHGAP30, ARHGEF6, ARID3B, ATF3, ATP7A, ATP8B4, ATXN7, AVIL, BCAS1, BTC, BTF3P9, BTN2A1, C11orf40, C1D, C1orf54, CA14, CA4, CADPS, CADPS2, CASP14, CBLIF, CCDC170, CCDC175, CCDC32, CD1A, CD3D, CD3G, CDR1, CELA1, CELA2B, CENPA, CENPK, CENPM, CHAT, CHCT1, CHI3L1, CIART, CIB3, CIT, CKS1B, CLEC3A, CLTRN, COL22A1, COX17, CPN1, CPO, CRIPTO3, CRP, CSTF2T, CSTL1, CT45A2, CT45A3, CT45A5, CT45A6, CX3CR1, CYP19A1, CYP24A1, DCD, DCTN6, DDX4, DEFB108B, DENND2C, DEPDC1B, DOK5, DPF3, DRD5, DSCAML1, DUX4L1, DUX4L4, DZANK1, EDA2R, EDDM3B, ELOA2, EOLA2, EPGN, ETV5, EWSAT1, F11, F8, FAM106C, FAM138A, FAM138B, FAM177B, FAM209B, FAM27E3, RUMY4, FAM74A3, FAM90A25P, FAM90A7, FBLIM1, FBXO3, FCAMR, FCGR2B, FER1L6, FLACC1, FOLR2, FRG2B, FRG2C, FST, FSTL5, GABPB1, GABRA6, GAGE12B, GAGE12G, GAGE12I, GAGE12J, GAP43, GAS2L3, GDPD1, GK, GNAO1, GOLGA6L1, GOLGA6L10, GOLGA6L5P, GOLGA6L9, GP6, GPCPD1, GPR119, GPR21, GPR26, GPR4, GPX5 (PMID 24376830)
- GSDME, GSTM2P1, GSTM5, GUSBP1, GUSBP15, GUSBP3, H2BC18, H3C13, H3C15, HCK, HEMGN, HMGN2P46, HMGN5, HSH2D, IFI44, IGHA1, IGHD, IGHM, IGKC, IGLJ3, IL1RAPL1, INTS6L, ITIH4, JAML, KAT2B, KCNK2, KIF14, KIF18B, KIF22, KIR2DL2, KIR2DL3, KIR2DS2, KIR2DS4, KIR3DL3, KMT5A, KNSTRN, LBR, LGALS4, LGSN, LHFPL6, LINC00336, LINC01620, LINC02868, LINC02903, LPAR6, LRP2, LRRC34, LRRC37A2, LRRTM4, LY6G6C, MAB21L3, MAGEB16, MAGEB18, MEIOB, MIR1247, MIR129-2, MIR138-1, MIR181B1, MIR19B2, MIR206, MIR21, MIR222, MIR32, MIR509-1, MLLT11, MPL, MROH9, MST1P2, MTMR11, MUC12, MUC3A, MUC7, MYBPC2, MYBPH, MYF5, MYRFL, NANOG, NBPF4, NBPF6, NCAPD2, NDUFS7, NEMF, NLGN4X, NLRP7, NMU, NPIPA1, NPIPB3, NPSR1, NUDT1, NUP210L, NUP35, NUP62CL, NUPR1, NXF4, NXF5, NXPE2, OCM, OCM2, OIP5, OR10H3, OR10J1, OR1D5, OR1J1, OR1L3, OR1L8, OR2AT4, OR2T3, OR2T34, OR2Y1, OR3A1, OR4C46, OR4D5, OR4F16, OR4F21, OR4K1, OR4Q3, OR4X1, OR51B4, OR52D1, OR5AK3P, OR5AN1, OR5B3, OR6C75, OR6S1, OR7E125P, OR7E87P, OR8B2, OR8B3, OSTN, PAGE2, PDE1C, PECAM1, PGK1, PIK3CG, PKD1P1, PKDCC, PLA2G2A, PLEKHH2, PLET1, PLGLA, PLGLB2, POLR1HASP, POM121L2, PPIAL4A, PPP1R16B, PRAMEF1, PRAMEF14, PRAMEF5, PRG4, PRR11 (PMID 24376830)
- PRR20A, PRSS38, PSRC1, PTPRC, RAB3C, RBIS, RBP2, REXO1L1P, REXO1L2P, RGSL1, RHEBL1, RNASE2CP, RNF183, RNF39, RNLS, RNU2-1, RPL21P44, RSPH10B, RSRP1, RUNDC3B, SELE, SEPTIN4, SEPTIN6, SERPINB2, SERTAD4, SH3BGRL, SH3GL3, SIAE, SLAMF8, SLC16A12, SLC25A5, SLC26A10P, SLC44A4, SLC5A12, SLC7A11, SLC7A7, SLITRK6, SMR3A, SNCG, SNORA58, SNORD104, SNORD115-1, SNORD115-11, SNORD115-12, SNORD115-20, SNORD115-26, SNORD115-30, SNORD115-40, SNORD115-42, SNORD115-6, SNORD59B, SPANXD, SPDYE1, SPDYE2, SPDYE5, SPDYE7P, SPDYE8, SPZ1, SSX2, SSX4, STK26, TAC3, TAF9B, TAP2, TBC1D29P, TBC1D3, TBC1D3B, TBC1D3F, TBC1D3P2, TBX4, TCIM, TFCP2, THPO, TLR4, TMEM31, TPTE, TPTEP1, TREML1, TRIB1, TRIM17, TRIM49, TRIM51, TSPAN16, TXNDC2, UBE2D4, USP17L2, USP17L6P, USP17L9P, USP50, VAMP7, VHL, VIT, VSNL1, WEE1, WFDC13, XCL1, XKR9, ZDHHC9, ZFAND2A, ZIM3, ZNF256, ZNF404, ZNF831 (PMID 24376830)
- ANLN, ARHGAP35, ASPM, AURKA, BBOX1, BRAF, BUB1, BUB1B, CADM3, CALCRL, CCDC88A, CCNA2, CCNB1, CCNB2, CCNF, CDC20, CDCA2, CDCA3, CDCA5, CDCA8, CDKN2C, CDKN3, CENPE, CENPF, CEP55, CFTR, CHAF1A, CHEK1, CSRP2, CXCL12, CXCL14, DLGAP1, DLGAP5, DNALI1, DTYMK, DZIP1, E2F8, EGFL6, ERP44, FANCF, FANCI, FAT3, FBXO5, FGF13, FGFR2, GAS1, GINS1, GJA1, GPR161, GRM8, GTSE1, IL27RA, KIF11, KIF20A, KIF23, KIF4A, KLK10, KMT2A, KRAS, LAMA1, LOXL1, LRRK2, LY6E, MAD2L1, MCM4, MKI67, MMP11, NCAPG, NCAPG2, NCOA7, NDC80, NDE1, NEK2, NUSAP1, OGDHL, PAX2, PITPNC1, PLK1, POLD3, PRC1, PTTG1, RACGAP1, RAD1, RRM2, SCN3A, SCTR, SESN3, SIX5, SKP2, SLC19A3, SLC2A14, SLC2A3, SMC4, SPC25, ST8SIA4, TCF19, TFAP2B, TK1, TMEM37, TNFSF13, TPX2, UBE2C, ZNF443 (PMID 21120746)
- ADH5, APLP2, ARPC4, ATMIN, ATXN7L3B, AUH, BTF3, C8orf82, CD47, CIAO2A, CNEP1R1, COA8, COPS4, COX10, COX5B, CTBP1, CYYR1, DCAF6, DMKN, ECI2, ELF1, FAM182A, FBXL20, FZD2, GALNT14, GPR27, GRHPR, GSPT1, H1-10, HNRNPH1, HOXD10, HTRA1, IFT46, IL13RA1, INPP5K, KDM5B, LAMTOR5, LARGE1, LINC00674, LRRC47, LUZP1, MED20, METTL1, MINDY1, MOCS1, MYH10, MYO1C, NFIL3, NIPSNAP2, OTUD6B-AS1, PATZ1, PCCB, PDHA1, PIERCE2, PKP4, PMF1, PPP2R1B, PRKCSH, PTMS, QKI, R3HCC1L, RAB34, RAB42, RALGPS2, RTN4IP1, SCD, SETD2, SFXN3, SLC29A1, SLC35F2, SLC5A3, SMCR8, SNAPC2, SNX10, SPMIP4, SREK1, SRRM1, SSBP2, TBC1D15, TDP2, TELO2, TIMM50, TMEM259, TMEM60, TNRC6B, TSEN15, TSPAN31, TTC19, UCK1, UTRN, VCAN, WAPL, WDR46, XPO5, ZMYND19, ZNF107, ZNF358 (PMID 23369406)
- AP3B1, APLF, BDNF, C3, CARM1, CAV1, CCL2, CCN2, CCN5, CCNE2, CDK1, COMT, CRB2, EFNA5, ERBB2, ERBB3, ESR1, ESR2, FOXM1, HSP90AA1, IGFBP1, IGFBP5, LGALS1, LPL, LTF, NCOR1, NR0B1, NR0B2, PELP1, SOCS3, SPP1, TFF1, TGFA, VDR, WNT4, WNT5A (PMID 31646340)
- ANKRD63, CHRM2, FAM78A, FZD1, GATA4, HAND2, HCN2, HCN4, HEY2, INAFM2, KCND3, KCNH2, KCNJ11, KCNJ3, KCNJ5, KLHL31, LRRC10, MAN1C1, MMP15, MTUS2, NKX2-5, OSR1, PLPP7, PRIMA1, SCN5A, SFRP5, SPHKAP, TBX2, TBX20, TBX5, TNFAIP8, TTR (PMID 29993192)
- ACTR2, AP2B1, ARMC1, BLVRA, DBI, ELOB, FBXL5, HOXA7, HPS6, KCNC1, MTA1, NAA38, NDUFV1, NUCKS1, PER2, PYURF, SLC39A1, SNRNP35, SNRPF, TUSC2 (PMID 24284285)
- ADH6, AKR1B1, ALDH6A1, ATP2B1, CIDEB, CLGN, EBP, GPER1, GSN, HNRNPH2, MGAT2, NUCB2, OS9, PGC, PSPH, SERPINA6, SERPINB1, SERPINC1, TNFSF10 (PMID 17547211)
- ALX4, BOK, CASP1, COL3A1, ENTPD8, EPHA3, GALNT5, GPX1, KIF6, KLHDC1, KLRB1, MYO7A, NLRP6, RUFY4, SMAD3, SMAD9, SOD2, STPG3-AS1, TNFRSF1A (PMID 33559965)
- ABLIM2, ACOXL, CAMTA1, CPEB3, DHX35, EXOC2, GRB10, MAPT, MYLK, PANK1, PCDH9, PRKAG2, SVIL, ZFYVE28 (PMID 34773240)
- EOMES, FOXA2, GSK3B, HAND1, HOPX, IL6ST, MESP1, MIXL1, ODAM, SNAI1, SNAI2, TNNI3, WNT1, WNT3A (PMID 36321828)
- ANXA1, CXCL2, EGR1, FOS, FOSB, HSP90B1, KLF4, PTGS2, SRSF7, TM4SF1, TMX4, VIM, ZFP36 (PMID 16439709)
- ALPL, BGLAP, BMP2, FGF1, FGF2, IBSP, ITGA5, MMP13, RUNX2, SP7, SPARC, TGFB3 (PMID 20570719)
- COX11, HIRA, ISG20, KIFC3, MCM5, PABIR2, PRY, RARA, TNK2, TOPBP1, ZSWIM3 (PMID 21297354)
- CDKN1A, MIR1233-1, MIR1275, MIR15B, MIR23B, MIRLET7B, MIRLET7E, MIRLET7G, SERPINE1 (PMID 22562489)
- ELF3, FABP5, FOXN1, H19, IFIT1, PDLIM4, PITX2, UGT8, VANGL2 (PMID 31082426)
- ADRB1, CREB1, JUNB, LDHA, NCAM1, PER1, PLN, PRKAR1A (PMID 21694771)
- CCND1, CDC26, CDK13, FLT1, ITGA6, JAM2, RINT1 (PMID 34953275)
- CDH1, CLDN3, F11R, OCLN, TJP1, TJP2 (PMID 32711312)
- C1QTNF6, G0S2, KRT7, THEM4 (PMID 19716837)
- ALDH1A1, NES, NTM (PMID 25922126)
- FOXF1, TP53, UBE2D2 (PMID 26912277)
- TIMP1, TIMP2 (PMID 31154059)
- BCL2 (PMID 27687512)
- BRCA1 (PMID 20049202)
- CDH5 (PMID 39799565)
- CRYAA (PMID 19031421)
- E2F1 (PMID 20839231)
- GSTM3 (PMID 28595784)
- HSD11B2 (PMID 16144812)
- LDLR (PMID 12080015)
- MGMT (PMID 27186882)
- MIR146A (PMID 36094808)
- OGG1 (PMID 15760895)
- PIK3CA (PMID 33857584)
- RIPK1 (PMID 37357614)
- SLC11A2 (PMID 11439223)
- SLC39A8 (PMID 18556457)

The compound results in increased expression of protein:
- ARHGDIA, HSP90B1, PPIA, PRDX1, PRDX6, STMN1, TXN, VDAC1 (PMID 16440303)
- FOS, GRB2, MYC, PDPK1, RAF1, SHC1, TYMS (PMID 14499349)
- ACTA2, CD34, DES, LYVE1, STAB1 (PMID 33866181)
- HIF1A, MMP2, MMP9, PTGS2, VEGFA (PMID 22884995)
- CCNB1, CCND1, CCNE1, HMGA2 (PMID 27071802)
- HES1, HEY1, HEY2, NOTCH1 (PMID 39799565)
- BIRC2, CDKN1A, HMOX1 (PMID 14647439)
- CD44, CXCR4, S100P (PMID 22626610)
- KRAS, KRT5, TP63 (PMID 20049202)
- ALB, B2M (PMID 22027495)
- ASNS, SLC1A5 (PMID 39032683)
- CDH2, VIM (PMID 32080757)
- DDIT3, HSPA5 (PMID 20600546)
- G6PC1, SLC2A2 (PMID 39507056)
- MT1A, MT2A (PMID 15664440)
- SNAI1, TGIF1 (PMID 31437537)
- BNIP3 (PMID 24824807)
- CXCL8 (PMID 8123758)
- CYP2C9 (PMID 11551516)
- ENO2 (PMID 22613180)
- ESR2 (PMID 37979099)
- FAS (PMID 16169029)
- GADD45A (PMID 17174997)
- GSR (PMID 18061332)
- HAVCR1 (PMID 21888673)
- HSPA1A (PMID 16729991)
- HSPA4 (PMID 16959797)
- IL1B (PMID 31463135)
- ITPR1 (PMID 10970901)
- KRT6A (PMID 18414623)
- LCN2 (PMID 33603096)
- MT1M (PMID 30884885)
- MT3 (PMID 11738272)
- NQO1 (PMID 21172416)
- PGR (PMID 8207012)
- SATB2 (PMID 27186882)
- SLC30A1 (PMID 14568174)
- TLR4 (PMID 39808652)
- TP53 (PMID 12189181)
- UGT1A1 (PMID 31704714)
- VMP1 (PMID 30985881)
- XAF1 (PMID 28507149)
- ZEB1 (PMID 34488496)

The compound affects the expression of mRNA:
- CSNK1E, GBA1, LAMTOR4, MORF4L1, PIGO, PSG1, PSG3, PTMA, RBMS1, SLC38A2, SMAD4, SPCS2, TUBA1B, UBE2A, YIPF5 (PMID 35646058)
- BCAT1, C3, DST, KRT16, NUF2, PCDH8, PMS2P5, PTGER4, RGCC, RNF144B (PMID 21120746)
- CPA4, DLX5, GRB10, H19, ILK, NDN (PMID 31082282)
- CACNA1C, MYH7, NKX2-5, TNNT2 (PMID 36321828)
- EGR1, THBS1, TNF (PMID 21694771)
- MMP2, MMP9, TNC (PMID 31154059)
- GADD45B, GADD45G (PMID 22562489)
- APEX1 (PMID 21605570)
- DNMT3B (PMID 22382075)
- TNPO1 (PMID 23369406)

The compound results in decreased expression of protein:
- BCL2, NFKB1 (PMID 32976933)
- CACYBP, PDIA2 (PMID 16440303)
- CCND1, PCNA (PMID 34953275)
- GPX3, SOD1 (PMID 17120531)
- BMP4 (PMID 36453845)
- BRCA1 (PMID 20049202)
- CDH1 (PMID 32080757)
- CFTR (PMID 20363832)
- ESR1 (PMID 17125913)
- FSHB (PMID 21543284)
- GLS (PMID 39032683)
- INS (PMID 17303580)
- MGMT (PMID 27186882)
- OGG1 (PMID 15760895)
- PRL (PMID 19595304)
- SPARC (PMID 26783756)
- XIAP (PMID 28507149)

The compound results in increased phosphorylation of protein:
- AKT1, CREB1, MAP2K1, MAP2K2, MAPK1, MAPK3, RPS6KB1 (PMID 14499349)
- EGFR, FOS, JUN, RELA (PMID 26514923)
- MAPK8, MAPK9 (PMID 26187450)
- MLKL, RIPK1 (PMID 35100813)
- EIF2AK3 (PMID 20600546)
- GSK3B (PMID 22884995)
- MAPK14 (PMID 20232314)
- PDGFRA (PMID 17125913)
- STAT3 (PMID 31154059)

The compound results in increased activity of protein:
- EGFR, FLT1, MET (PMID 25343777)
- HMOX1, NFE2L2, NQO1 (PMID 21172416)
- ESR1, ESR2 (PMID 16635015)
- MAP2K1, RAF1 (PMID 20153348)
- MAPK1, MAPK3 (PMID 19524565)
- CASP3 (PMID 21787653)
- CASP7 (PMID 20600546)
- CAT (PMID 33559965)
- CHPT1 (PMID 14985460)
- CTNNB1 (PMID 22884995)
- HSD11B2 (PMID 20624455)
- HSF1 (PMID 16460681)

The compound affects the localization of protein:
- AIFM1 (PMID 14743397)
- CTNNB1 (PMID 24798214)
- CYCS (PMID 19442655)
- DNASE2 (PMID 22677345)
- ESRRG (PMID 39507056)
- MTF1 (PMID 36980293)
- NCF1 (PMID 26514923)
- NFE2L2 (PMID 16959797)
- TP53 (PMID 25101185)

The compound binds to protein:
- ALB (PMID 17274600)
- APP (PMID 16266835)
- FTL (PMID 16790936)
- MT1A (PMID 20329713)
- MT2A (PMID 15698955)
- MT3 (PMID 11087412)
- XPA (PMID 10783332)

The compound results in increased secretion of protein:
- CXCL8, IL6 (PMID 39808652)
- IL4, TNF (PMID 36094808)
- B2M (PMID 33857584)
- MMP9 (PMID 22626610)
- SERPINE1 (PMID 33952801)

The compound affects the methylation of gene:
- AHRR, F2RL3, PRSS23, RARA (PMID 32484362)
- KL, RASAL1 (PMID 23665422)

The compound results in decreased activity of protein:
- ALAD (PMID 8687997)
- CAT (PMID 18061332)
- HSD11B2 (PMID 22796344)
- PLAT (PMID 33952801)
- PPARD (PMID 35955783)
- SLC22A4 (PMID 25490951)

The compound affects the expression of protein:
- AR, ESR1 (PMID 37979099)
- MT2A, XAF1 (PMID 28507149)
- AMBP (PMID 25286916)
- MIOX (PMID 35100813)

The compound results in increased methylation of promoter:
- C1QTNF6, G0S2, KRT7, THEM4 (PMID 19716837)
- CDKN2A, RASSF1 (PMID 17938735)

The compound affects the activity of protein:
- APEX1, OGG1 (PMID 21605570)
- MAPK1, MAPK3 (PMID 10874022)
- KDR (PMID 21425301)

The compound results in increased expression of:
- BAK1, DDIT3 (PMID 23339468)
- MIR501 (PMID 31463135)
- MT3 (PMID 21783819)

The compound results in increased cleavage of protein:
- BCL2L1, BID (PMID 10970901)
- CASP3, PARP1 (PMID 28507149)

The compound results in decreased expression of:
- MIR101A, MIR151A, MIR181A2 (PMID 31463135)
- MIR146A (PMID 20061215)

The compound results in decreased secretion of protein:
- IL10, IL2 (PMID 36094808)
- BGLAP (PMID 31756223)

The compound results in increased methylation of gene:
- NES, NTM (PMID 25922126)
- MEG3 (PMID 31528362)

The compound results in increased degradation of protein:
- CASP3 (PMID 12538343)
- CDH1 (PMID 24798214)

The compound affects the methylation of promoter:
- HLA-G (PMID 36370079)
- PRR13 (PMID 24169490)

The compound results in decreased methylation of gene:
- HYAL1, S100P (PMID 25922126)

The compound results in decreased phosphorylation of protein:
- AKT1 (PMID 26187450)

The compound affects the secretion of protein:
- B2M (PMID 22995156)

The compound results in increased activity of protein mutant form:
- ESR1 (PMID 16635015)

The compound affects the methylation of protein:
- HDAC3 (PMID 36321828)

The compound results in decreased methylation of promoter:
- HSD11B2 (PMID 20624455)

The compound results in increased lipidation of protein:
- MAP1LC3B (PMID 31521246)

The compound results in increased secretion of mRNA:
- MMP9 (PMID 20049202)

The compound results in increased activity of promoter:
- NFE2L2 (PMID 21643505)

The compound results in increased localization of protein:
- NFE2L2 (PMID 31756223)

The compound results in increased acetylation of protein:
- PPARGC1A (PMID 25159133)

The compound binds to protein mutant form:
- SLC6A4 (PMID 16272152)

The compound results in decreased ubiquitination of protein:
- SQSTM1 (PMID 31521246)

The compound affects the localization of protein modified form:
- TP53 (PMID 26912277)

The compound results in decreased expression of protein mutant form:
- TP53 (PMID 28507149)

The compound results in increased methylation of mRNA:
- ZEB1 (PMID 34488496)

Interactions in context:
- A1BG protein binds to the compound (PMID 23896426)
- A2M protein binds to the compound (PMID 23896426)
- [the compound Chloride results in increased abundance of the compound] which results in decreased expression of A2M mRNA (PMID 36602393)
- [the compound Chloride results in increased abundance of the compound] which results in increased expression of AACS mRNA (PMID 35301059)
- [the compound Chloride results in increased abundance of the compound] which results in decreased expression of AADAC mRNA (PMID 35301059)
- [the compound Chloride results in increased abundance of the compound] which results in increased expression of AAGAB mRNA (PMID 35301059)
- [the compound Chloride results in increased abundance of the compound] which results in decreased expression of AAK1 mRNA (PMID 35301059)
- [the compound Chloride results in increased abundance of the compound] which results in increased expression of AAMP mRNA (PMID 35301059)
- 2-bromopalmitate inhibits the reaction [[the compound Chloride results in increased abundance of the compound] which results in increased palmitoylation of AARS1 protein] (PMID 38195004)
- [the compound Chloride results in increased abundance of the compound] which results in increased expression of AARS1 mRNA (PMID 35301059)
- [the compound Chloride results in increased abundance of the compound] which results in increased palmitoylation of AARS1 protein (PMID 38195004)
- [the compound Chloride results in increased abundance of the compound] which results in increased expression of AASDH mRNA (PMID 35301059)
- [the compound Chloride results in increased abundance of the compound] which results in increased expression of AASDHPPT mRNA (PMID 35301059)
- [the compound Chloride results in increased abundance of the compound] which results in decreased expression of AATF mRNA (PMID 35301059)
- [the compound Chloride results in increased abundance of the compound] which results in increased expression of ABCA1 mRNA (PMID 35301059)
- 2-bromopalmitate inhibits the reaction [[the compound Chloride results in increased abundance of the compound] which results in increased palmitoylation of ABCA13 protein] (PMID 38195004)
- [the compound Chloride results in increased abundance of the compound] which results in decreased expression of ABCA13 mRNA (PMID 35301059)
- [the compound Chloride results in increased abundance of the compound] which results in increased palmitoylation of ABCA13 protein (PMID 38195004)
- ABCB1 protein inhibits the reaction [the compound results in increased abundance of Ceramides] (PMID 21436125)
- ABCB1 protein results in decreased susceptibility to the compound (PMID 21436125)
- the compound inhibits the reaction [Magnesium results in increased activity of ABCB1 protein] (PMID 2900677)
- [the compound Chloride results in increased abundance of the compound] which results in increased expression of ABCB6 mRNA (PMID 35301059)
- [the compound Chloride results in increased abundance of the compound] which results in increased expression of ABCB7 mRNA (PMID 35301059)
- [GSK3B mutant form results in decreased susceptibility to the compound] which results in decreased expression of ABCC1 mRNA (PMID 25273023)
- [GSK3B mutant form results in decreased susceptibility to the compound] which results in decreased expression of ABCC1 protein (PMID 25273023)
- [the compound Chloride results in increased abundance of the compound] which results in decreased expression of ABCD1 mRNA (PMID 35301059)
- [the compound Chloride results in increased abundance of the compound] which results in increased expression of ABCD2 mRNA (PMID 35301059)
- 2-bromopalmitate inhibits the reaction [[the compound Chloride results in increased abundance of the compound] which results in increased palmitoylation of ABCD3 protein] (PMID 38195004)
- [the compound Chloride results in increased abundance of the compound] which results in increased expression of ABCD3 mRNA (PMID 35301059)
- [the compound Chloride results in increased abundance of the compound] which results in increased palmitoylation of ABCD3 protein (PMID 38195004)
- [APOE protein alternative form results in increased susceptibility to the compound] which results in increased expression of ABCG1 mRNA (PMID 35878927)
- [the compound Chloride results in increased abundance of the compound] which results in increased expression of ABCG1 mRNA (PMID 35301059)
- ABCG2 protein inhibits the reaction [the compound Chloride results in increased abundance of the compound] (PMID 37660740)
- [ABCG2 protein mutant form affects the susceptibility to the compound Chloride] which affects the uptake of the compound (PMID 34074729)
- [ABCG2 protein results in decreased susceptibility to the compound Chloride] which results in decreased uptake of the compound (PMID 34074729)
- [the compound Chloride results in increased abundance of the compound] which results in increased expression of ABCG2 mRNA (PMID 35301059)
- [the compound Chloride results in increased abundance of the compound] which results in increased expression of ABHD10 mRNA (PMID 35301059)
- [the compound Chloride results in increased abundance of the compound] which results in increased expression of ABHD5 mRNA (PMID 35301059)
- [the compound Chloride results in increased abundance of the compound] which results in decreased expression of ABI1 mRNA (PMID 35301059)
- [the compound Chloride results in increased abundance of the compound] which results in decreased expression of ABI3BP mRNA (PMID 35301059)
- [the compound Chloride results in increased abundance of the compound] which results in decreased expression of ABL1 mRNA (PMID 31390735)
- Selenium inhibits the reaction [the compound results in decreased expression of ABLIM2 mRNA] (PMID 34773240)
- [the compound Chloride results in increased abundance of the compound] which results in increased expression of ACAA1 mRNA (PMID 35301059)
- [the compound Chloride results in increased abundance of the compound] which results in increased expression of ACACA mRNA (PMID 36602393)
- [the compound Chloride results in increased abundance of the compound] which results in increased expression of ACAD11 mRNA (PMID 35301059)
- [the compound Chloride results in increased abundance of the compound] which results in increased expression of ACADS mRNA (PMID 35301059)
- [the compound Chloride results in increased abundance of the compound] which results in increased expression of ACADVL mRNA (PMID 35301059)
- [the compound Chloride results in increased abundance of the compound] which results in increased expression of ACAT2 protein (PMID 33040242)
- [the compound Chloride results in increased abundance of the compound] which results in decreased expression of ACKR2 mRNA (PMID 35301059)
- [the compound Chloride results in increased abundance of the compound] which results in decreased expression of ACKR3 mRNA (PMID 35301059)
- [the compound Chloride results in increased abundance of the compound] which results in increased expression of ACO1 mRNA (PMID 35301059)
- 2-bromopalmitate inhibits the reaction [[the compound Chloride results in increased abundance of the compound] which results in increased palmitoylation of ACO2 protein] (PMID 38195004)
- [the compound Chloride results in increased abundance of the compound] which results in increased palmitoylation of ACO2 protein (PMID 38195004)
- [the compound Chloride results in increased abundance of the compound] which results in increased expression of ACOT1 mRNA (PMID 35301059)
- [the compound Chloride results in increased abundance of the compound] which results in increased expression of ACOT2 mRNA (PMID 35301059)
- [the compound Chloride results in increased abundance of the compound] which results in increased expression of ACOX1 mRNA (PMID 35301059)
- [the compound Chloride results in increased abundance of the compound] which results in increased expression of ACOX2 mRNA (PMID 35301059)
- Selenium inhibits the reaction [the compound results in decreased expression of ACOXL mRNA] (PMID 34773240)
- 2-bromopalmitate inhibits the reaction [[the compound Chloride results in increased abundance of the compound] which results in increased palmitoylation of ACP2 protein] (PMID 38195004)
- [the compound Chloride results in increased abundance of the compound] which results in increased palmitoylation of ACP2 protein (PMID 38195004)
- [the compound Chloride results in increased abundance of the compound] which results in increased expression of ACSL1 mRNA (PMID 35301059)

Compound: Cadmium (MeSH D002104)
